RHEA:51976: an L-N-hydroxypolyhomomethionine + reduced [NADPH--hemoprotein reductase] + O2 = an L-N,N-dihydroxypolyhomomethionine + oxidized [NADPH--hemoprotein reductase] + H2O + H(+)

Left side:
- an L-N-hydroxypolyhomomethionine: POLYMER:13112; formula C5H10NO3S(CH2)n, charge (-1)(0)n; polymer of CHEBI:134660
- reduced [NADPH--hemoprotein reductase]: GENERIC:11964; reactive part FMNH2 (CHEBI:57618)
- O2 [dioxygen]: CHEBI:15379; formula O2, charge 0; SMILES O=O
Right side:
- an L-N,N-dihydroxypolyhomomethionine: POLYMER:13113; formula C5H10NO4S(CH2)n, charge (-1)(0)n; polymer of CHEBI:134663
- oxidized [NADPH--hemoprotein reductase]: GENERIC:11965; reactive part FMN (CHEBI:58210)
- H2O [water]: CHEBI:15377; formula H2O, charge 0; SMILES O
- H(+) [hydron]: CHEBI:15378; formula H, charge 1; SMILES [H+]
Status: approved, chemically balanced.
Cross-references: MetaCyc RXN-18173; KEGG R11648
Comment: RHEA:51976 part-of RHEA:51972
General form of 5 reaction(s):
- N-hydroxy-L-dihomomethionine + reduced [NADPH--hemoprotein reductase] + O2 = N,N-dihydroxy-L-dihomomethionine + oxidized [NADPH--hemoprotein reductase] + H2O + H(+) (RHEA:25702)
- N-hydroxy-L-trihomomethionine + reduced [NADPH--hemoprotein reductase] + O2 = N,N-dihydroxy-L-trihomomethionine + oxidized [NADPH--hemoprotein reductase] + H2O + H(+) (RHEA:25715)
- N-hydroxy-L-tetrahomomethionine + reduced [NADPH--hemoprotein reductase] + O2 = N,N-dihydroxy-L-tetrahomomethionine + oxidized [NADPH--hemoprotein reductase] + H2O + H(+) (RHEA:25727)
- N-hydroxy-L-pentahomomethionine + reduced [NADPH--hemoprotein reductase] + O2 = N,N-dihydroxy-L-pentahomomethionine + oxidized [NADPH--hemoprotein reductase] + H2O + H(+) (RHEA:25739)
- N-hydroxy-L-hexahomomethionine + reduced [NADPH--hemoprotein reductase] + O2 = N,N-dihydroxy-L-hexahomomethionine + oxidized [NADPH--hemoprotein reductase] + H2O + H(+) (RHEA:25751)

Literature: PMID:12609033, PMID:11133994
